SynGO synapse annotation of Gipc1
Organism: Mus musculus
Type: Gene Ontology causal activity model
Rationale: Fig3A shows that basal neurotransmission in the Schaffer collateral-CA1 synapse is impaired in GIPC1 null mice. Fig4 shows that paired-pulse facilitation is impaired in GIPC1 null mice, while LTP is normal (Fig S3), suggesting that presynaptic plasticity is impaired. Fig5 shows that BDNF-induced potentiation and synaptic vesicle release (Fig8) are absent in GIPC1 null mice, suggesting that this presynaptic signalling of this neuropeptide is impaired. 26/10/2017 Pim Literal: "The actions of BDNF upon synaptic plasticity occur through increased Bdnf gene expression, processing and release, leading to binding and activation of TrkB receptors in both pre- and postsynaptic sites3,4. Here we demonstrate that BDNF-induced neurotransmitter release relies upon Myo6 and the GIPC1 adaptor protein. GIPC1 binds directly to the Trk receptor24 as well as to Myo6 (refs. 28,30). A notable colocalization of GIPC1 and Myo6 exists in hippocampal neurons, which overlapped with the expression of TrkB receptors. Loss of either GIPC1 or Myo6 protein led to similar defects in presynaptic properties, as measured by PPF and PTP. In addition to hippocampal slice measurements, electrophysiological and FM 1-43 staining experiments using primary hippocampal cultures verified that Myo6 and GIPC1 were required for vesicle recycling in response to BDNF. Hence, BDNF can use GIPC1 and the Myo6 actin motor to modulate neurotransmitter release at presynaptic locations.". Experimental description: M&M:" Mutant mice. To generate a targeting construct for Gipc1 knockout mice, a genomic library (Stratagene) from 129SV/J mice ..."
Gene products: Gipc1

Annotated activities:
1. activity of Gipc1 [PMID 16819522]
   part of: presynaptic modulation of chemical synaptic transmission (occurs in Schaffer collateral - CA1 synapse) [PMID 16819522]
2. activity of Gipc1 [PMID 16819522]
   part of: presynaptic modulation of chemical synaptic transmission (occurs in glutamatergic synapse (part of hippocampal formation)) [PMID 16819522]